Organism: Homo sapiens
Source: Baccin2019, mainclass

Members (536):
1. A0A087WTB5, A0A0A0MR89, A0A0C4DG17, A0A2R8YE73, A0A2R8YGI3, A0A6I8PL36, ABCA1, ACKR2, ACKR3, ACKR4, ACVR1, ACVR1B, ACVR1C, ACVR2A, ACVR2B, ACVRL1, ADAM12, ADAM17, ADAM2, ADCY1, ADIPOR1, ADIPOR2, ADORA2B, ADRA2A, ADRA2B, ADRB3, AGTR1, AGTR2, ALCAM, ALK, AMFR, ANXA1, APCDD1, APLNR, AREG, ARF1, ASGR1, ASGR2, ATP6AP2, ATRN, AVPR1A, AVPR1B, AVPR2, AXL, B2M, B4DFI2, B4DGP2, B4DXG7, BCAM, BDKRB2
2. BMPR1A, BMPR1B, BMPR2, BRS3, C3AR1, C3W5P5, C5AR1, C5AR2, C9J2B6, CADM1, CADM3, CALCR, CALCRL, CATSPER1, CCKAR, CCKBR, CCR1, CCR10, CCR2, CCR3, CCR4, CCR5, CCR6, CCR7, CCR8, CCR9, CCRL2, CD19, CD2, CD209, CD22, CD226, CD244, CD27, CD274, CD28, CD34, CD36, CD38, CD4, CD40, CD46, CD48, CD5, CD53, CD6, CD63, CD70, CD72, CD80
3. CD81, CD86, CD9, CD93, CD96, CDH10, CDH11, CDH13, CDH15, CDH2, CDH5, CDH7, CDON, CFTR, CHRM1, CHRM3, CLDN11, CLDN4, CLEC4M, CNTFR, CNTN1, CNTN2, CNTNAP1, CRHR1, CRHR2, CRTAM, CSF1R, CSF2RA, CSF2RB, CSF3R, CSPG4, CX3CR1, CXADR, CXCR1, CXCR2, CXCR3, CXCR5, CXCR6, DCBLD2, DCC, DCHS1, DDR1, DDR2, DLK2, DLL1, DLL4, DPP4, DRD2, EDA2R, EDAR
4. EDNRA, EDNRB, EFNA2, EFNA3, EFNA4, EFNA5, EFNB1, EFNB2, EFNB3, EGF, EGFR, ENG, EPCAM, EPGN, EPHA1, EPHA2, EPHA4, EPHA7, EPHA8, EPHB1, EPHB2, EPHB3, EPHB4, EPOR, ERBB2, ERBB3, ERBB4, ESAM, F11R, F2R, F2RL1, F2RL2, F2RL3, F8WCM8, FAP, FAS, FAT4, FGFR1, FGFRL1, FLT4, FPR1, FPR2, FSHR, FXYD6, FZD1, FZD10, FZD2, FZD3, FZD4, FZD5
5. FZD6, FZD7, FZD8, FZD9, G3V4F0, GALR1, GALR2, GALR3, GCGR, GFRA1, GFRA2, GFRA3, GHRHR, GHSR, GIPR, GJA1, GJA4, GJB1, GJC1, GJC2, GJC3, GLP1R, GLP2R, GNAI2, GNRHR, GP1BA, GP9, GPC1, GPC3, GPC4, GPC5, GPIHBP1, GPR151, GPR37, GPR37L1, GRIN2C, GRIN2D, GRM1, GRM5, GRPR, GUCY2C, GUCY2D, H0Y8R2, H3BM21, HAS2, HCRTR1, HCRTR2, HHIP, HJV, HLA-A
6. HLA-B, HLA-C, HLA-E, HLA-G, HMMR, HRAS, HTR2A, HTR2C, HTR6, ICAM1, ICAM4, ICOS, ICOSLG, IFITM1, IFITM2, IFITM3, IFNAR1, IFNAR2, IFNGR1, IFNLR1, IGF2R, IL10RA, IL11RA, IL12RB1, IL12RB2, IL13RA1, IL13RA2, IL15RA, IL17RA, IL17RB, IL17RC, IL18R1, IL18RAP, IL1R1, IL1R2, IL1RAP, IL1RL1, IL1RL2, IL20RA, IL21R, IL22RA1, IL22RA2, IL27RA, IL2RA, IL2RB, IL2RG, IL31RA, IL3RA, IL4R, IL5RA
7. IL6ST, IL7R, IL9R, INSR, ITGB1, ITGB3, JAG1, JAG2, JAM2, JAM3, JAML, JMJD6, KCNA3, KCND1, KCND2, KCNJ10, KCNJ15, KDR, KEL, KISS1R, KIT, KLB, KLRD1, KREMEN1, KREMEN2, LAMA2, LAMA4, LAMB1, LAMB2, LDLR, LEPR, LGR4, LGR5, LHCGR, LIFR, LIN7C, LINGO1, LMBR1L, LPAR1, LPAR2, LPAR4, LRP11, LRP5, LRP8, LRRC4, LRRC4B, LSR, LTB, LTBR, MAG
8. MARCO, MC2R, MC3R, MC4R, MCAM, MCHR1, MERTK, MFRP, MMP24, MRGPRX1, MRGPRX2, MRGPRX3, MRGPRX4, MTNR1A, MUSK, NECTIN2, NECTIN3, NEGR1, NEO1, NGFR, NLGN1, NLGN2, NMBR, NMUR1, NMUR2, NOTCH1, NOTCH2, NOTCH3, NOTCH4, NPBWR1, NPFFR2, NPR1, NPR2, NPR3, NPSR1, NPY1R, NPY2R, NPY4R, NPY4R2, NPY5R, NRP1, NRP2, NRSN1, NRXN1, NRXN2, NT5E, NTNG2, NTRK1, NTRK2, NTRK3
9. NTSR1, NTSR2, OGFR, OLR1, OPRD1, OPRK1, OPRL1, OPRM1, ORAI2, OXTR, P2RY14, PDGFRA, PDGFRB, PECAM1, PHEX, PLA2R1, PLAUR, PLGRKT, PLSCR1, PLSCR2, PLSCR4, PLXNA1, PLXNA2, PLXNA3, PLXNA4, PLXNB1, PLXNB2, PLXNC1, PLXND1, PRLHR, PRND, PROCR, PROKR2, PTCH1, PTCH2, PTDSS1, PTGDR, PTGDR2, PTGIR, PTH1R, PTH2R, PTPRC, PTPRF, PTPRK, PTPRZ1, QRFPR, RAMP1, RAMP2, RET, RGMA
10. RGMB, RHAG, ROR1, ROR2, RPH3A, RTN4, RTN4R, RTN4RL1, RXFP2, RXFP3, RXFP4, RYK, SCARB1, SDC1, SDC2, SDC3, SDC4, SELL, SELP, SEMA4A, SEMA4B, SEMA4C, SEMA4D, SEMA4F, SEMA4G, SEMA6A, SEMA6D, SEMA7A, SHANK1, SLC37A1, SMO, SORCS3, SORL1, SORT1, SSTR1, SSTR2, SSTR3, SSTR5, ST14, TACR1, TACR2, TACR3, TFR2, TFRC, TGFBR1, TGFBR2, THBD, TIE1, TLR4, TLR9
11. TMPRSS6, TNFRSF10A, TNFRSF10B, TNFRSF11A, TNFRSF11B, TNFRSF12A, TNFRSF13B, TNFRSF13C, TNFRSF14, TNFRSF17, TNFRSF18, TNFRSF19, TNFRSF1A, TNFRSF1B, TNFRSF21, TNFRSF8, TNFRSF9, TNFSF10, TNFSF18, TNFSF4, TNFSF8, TNFSF9, TRAF2, TREM2, TRHR, TSHR, TSPAN1, TYRO3, TYROBP, UNC5B, UNC5C, UTS2R, VIPR1, VIPR2, VLDLR, XCR1

Category: receptor